Inheritance of the Adrenal-Permissive Allele Enhances Peripheral Androgen Production
Through the Looking-Glass: Reevaluating DHEA Metabolism Through HSD3B1 Genetics. Bryan D. Naelitz, et al. Trends Endocrinol Metab. ;31(9):680-690. PMC7442716, F2

HSD3B1 encodes 3β-hydroxysteroid dehydrogenase isotype 1 (3βHSD1) in peripheral tissues including the breast, placenta, prostate, and skin. 3βHSD1 is required for the conversion of dehydroepiandrosterone (DHEA), an adrenal steroid, to androstenedione in a rate-limiting step. Androstenedione may subsequently be converted to downstream androgens including testosterone and dihydrotestosterone in the androgen synthesis pathway. HSD3B1(1245A) encodes 3βHSD1 protein that readily associates with autocrine motility factor receptor (AMFR), an ubiquitin ligase that targets protein for endoplasmic-reticulum-associated degradation (ERAD). This results in a low concentration of intracellular 3βHSD1 protein and limits the conversion of DHEA precursor steroids to downstream androgens. Given this effect, we refer to HSD3B1(1245A) as the adrenal-restrictive allele because its inheritance limits the production of potent sex steroids from adrenal precursors. In contrast, HSD3B1(1245C) encodes a missense version of the 3βHSD1 protein that weakly interacts with AMFR, a property that confers resistance to ERAD. As a consequence, 3βHSD1 accumulates intracellularly and facilitates a greater flux of DHEA metabolites into the distal portion of the androgen biosynthesis pathway. We therefore refer to HSD3B1(1245C) as the adrenal-permissive allele because its inheritance enhances the metabolism of adrenal precursors to potent sex steroids, enriching production of androgens and estrogens in the periphery.
